MNXR193205: reaction in the MetaNetX namespace

Reaction: cob(I)alamin-[methionine synthase] + H(+) + L-methionine = L-homocysteine + methylcob(III)alamin-[methionine synthase]
Mass and charge balanced.

The same reaction in each source database:
- MetaCyc RXN-21538: methylcob(III)alamin-[methionine synthase] + L-homocysteine => cob(I)alamin-[methionine synthase] + L-methionine + H+
